Text mining of the figure suggests these Homo sapiens genes: MAPK8, MAPK11, MAPK3, BAK1, MAPK14, MAPK9, MAPK1, MAPK10, MAPK12, MAPK13

Caption: A suggested model of brassinosteroid (BR) regulation of immunity at multiple levels. BAK1 (BRI1-ASSOCIATED RECEPTOR KINASE 1) is considered to mediate the growth and immunity tradeoff because it serves as a coreceptor for both BR-mediated responses via BRI1 and innate immunity mediated responses via flg-sensing 2 (FLS2). The scheme suggests an inhibition of FLS2-mediated immune signaling by BR, independent of complex formation with coreceptor BAK1, when the inhibition occurs downstream of BAK1. BRI1 (BRASSINOSTEROID-INSENSITIVE 1) represents a BR receptor; flg22 (flagellin 22) is a type of pathogen- and microbe-associated molecule pattern (MAMP/PAMP); FLS2 (flg-sensing2) is a flg22 receptor; BIK1 (BOTRYTIS-INDUCED KINASE 1) is a coreceptor of FLS2; BZR1/BES1 (BRASSINAZOLE RESISTANT 1/BRI1-EMS SUPPRESSOR 1, respectively) are the major transcriptional factors of the BR signaling pathway; MAPKs (mitogen activated protein kinases) are a class of marker proteins which indicate various stress conditions.
Paper: Brassinosteroids, the Sixth Class of Phytohormones: A Molecular View from the Discovery to Hormonal Interactions in Plant Development and Stress Adaptation. Ana Laura G. L. Peres, et al. Int J Mol Sci. 2019 Jan;20(2):331. PMC6359644, Figure 8
Pathway figure: Suggested model of brassinosteroid (BR) regulation of immunity at multiple levels
